Reactions and enzymes of one metabolic pathway
1. 2'-deoxycytidine + H2O = 2'-deoxyuridine + NH3
   enzyme: dCMP deaminase (EC 3.5.4.12) [Homo sapiens DCTD; Mus musculus Dctd; Saccharomyces cerevisiae S288C DCD1]; cytidine deaminase (EC 3.5.4.5) [Homo sapiens CDA; Mus musculus Cda; Saccharomyces cerevisiae S288C CDD1; Escherichia coli K-12 cdd; Arabidopsis thaliana CDA1, CDA2, CDA3, CDA5, CDA6, CDA7, CDA8; Bacillus subtilis subsp. subtilis str. 168 cdd]
   note: natural substrates
   ids: KEGG R02485; MetaCyc CYTIDEAM-RXN; SABIO-RK 364; BRENDA BR22735
2. thymidine + phosphate = thymine + 2-deoxy-alpha-D-ribose 1-phosphate
   enzyme: pyrimidine-nucleoside phosphorylase (EC 2.4.2.2) [Escherichia coli K-12 ppnP; Bacillus subtilis subsp. subtilis str. 168 pdp]; uridine phosphorylase (EC 2.4.2.3) [Homo sapiens UPP1, UPP2; Mus musculus Upp1, Upp2; Escherichia coli K-12 udp]; thymidine phosphorylase (EC 2.4.2.4) [Homo sapiens TYMP; Mus musculus Tymp; Escherichia coli K-12 deoA]
   note: natural substrates
   ids: KEGG R01570; MetaCyc THYM-PHOSPH-RXN; SABIO-RK 79; BRENDA BR47547,BS355326
3. 2'-deoxyuridine + phosphate = uracil + 2-deoxy-alpha-D-ribose 1-phosphate
   enzyme: pyrimidine-nucleoside phosphorylase (EC 2.4.2.2) [Escherichia coli K-12 ppnP; Bacillus subtilis subsp. subtilis str. 168 pdp]; uridine phosphorylase (EC 2.4.2.3) [Homo sapiens UPP1, UPP2; Mus musculus Upp1, Upp2; Escherichia coli K-12 udp]; thymidine phosphorylase (EC 2.4.2.4) [Homo sapiens TYMP; Mus musculus Tymp; Escherichia coli K-12 deoA]
   note: natural substrates
   ids: KEGG R02484; MetaCyc URA-PHOSPH-RXN; SABIO-RK 511; BRENDA BR47487,BS354611
Gene names in square brackets are Swiss-Prot proteins with that EC number.

Pathway: pyrimidine deoxyribonucleosides degradation (MetaCyc pathway; reactions matched in BKMS-react)